Organism: Homo sapiens
Source: UniProt family, subfamily

Members (4):
- HSD17B11, HSD17B12, HSD17B3, HSDL1

Category: 17-beta-HSD 3